# RUN and FYVE domain-containing protein 1/2
KEGG ortholog K12482
Symbol: RUFY1_2, RABIP4

Pathways:
- Endocytosis (map04144)

Functional classification:
- KEGG Orthology (KO) > Brite Hierarchies > Protein families: genetic information processing > Membrane trafficking
- Membrane trafficking > Protein recycling > Rab GTPases and associated proteins > Rab4 associated proteins

Genes in model organisms:
- Homo sapiens (human): RUFY2, RUFY1
- Mus musculus (house mouse): Rufy1, Rufy2
- Drosophila melanogaster (fruit fly): CG31064
- Rattus norvegicus (rat): Rufy1, Rufy2
- Danio rerio (zebrafish): rufy1, rufy2

References:
- Fouraux MA et al. Rabip4' is an effector of rab5 and rab4 and regulates transport through early endosomes. Mol Biol Cell 15:611-24 (2004) doi:10.1091/mbc.E03-05-0343
